# C1x-C1y:*-C4a:C5x+C8y-C5x+C8y
KEGG reaction class RC01416 (atom-type changes at the reaction centre, the different atoms and the matched atoms)

Substrate-product pairs
- 1-Formyl-2-indanone / 2-Indanone

Reactions
- 1-Formyl-2-indanone + H2O <=> 2-Indanone + CO2 + 2 H+ + 2 e- (R05545)

Pathways
- Polycyclic aromatic hydrocarbon degradation (rn00624)
- Microbial metabolism in diverse environments (rn01120)
